7,8-dihydroneopterin triphosphate biosynthesis in Ruegeria sp. (strain TM1040) (Silicibacter sp.)

Class: Cofactor biosynthesis

Sub-pathway: 7,8-dihydroneopterin triphosphate from GTP
Step 1 of 1: GTP cyclohydrolase FolE2, gene folE2 (TM1040_1937), UniProt Q1GF96, EC 3.5.4.16
  GTP + H2O = 7,8-dihydroneopterin 3'-triphosphate + formate + H(+) [RHEA:17473]
  Evidence for the pathway: by sequence model
